flavokawain B
Homo sapiens, Comparative Toxicogenomics Database, MeSH C452039

Flavokawain B results in increased expression of protein:
- ATF4, DDIT3, GLB1, HSPA5, SQSTM1, TRIB3 (PMID 30025493)

Flavokawain B results in decreased phosphorylation of protein:
- AKT1, MTOR, RPS6KB1 (PMID 30025493)

Flavokawain B results in increased phosphorylation of protein:
- EIF2AK3, EIF2S1, H2AX (PMID 30025493)

Flavokawain B results in increased expression of protein modified form:
- MAP1LC3B (PMID 30025493)

Interactions in context:
- TRIB3 protein affects the reaction [flavokawain B results in decreased phosphorylation of AKT1 protein] (PMID 30025493)
- 4-phenylbutyric acid inhibits the reaction [flavokawain B results in increased expression of ATF4 protein] (PMID 30025493)
- ATF4 protein affects the reaction [flavokawain B results in increased expression of DDIT3 protein] (PMID 30025493)
- ATF4 protein affects the reaction [flavokawain B results in increased expression of MAP1LC3B protein modified form] (PMID 30025493)
- ATF4 protein affects the reaction [flavokawain B results in increased expression of TRIB3 protein] (PMID 30025493)
- ATG5 protein affects the reaction [flavokawain B results in increased expression of MAP1LC3B protein modified form] (PMID 30025493)
- ATG5 protein affects the susceptibility to flavokawain B (PMID 30025493)
- [ATG5 protein affects the susceptibility to flavokawain B] which affects the cleavage of CASP3 protein (PMID 30025493)
- [ATG5 protein affects the susceptibility to flavokawain B] which affects the cleavage of PARP1 protein (PMID 30025493)
- [ATG5 protein affects the susceptibility to flavokawain B] which affects the expression of CDKN1A protein (PMID 30025493)
- [ATG5 protein affects the susceptibility to flavokawain B] which affects the expression of GLB1 protein (PMID 30025493)
- [ATG5 protein affects the susceptibility to flavokawain B] which affects the expression of MAP1LC3B protein modified form (PMID 30025493)
- [ATG5 protein affects the susceptibility to flavokawain B] which affects the expression of MKI67 protein (PMID 30025493)
- ATG7 protein affects the reaction [flavokawain B results in increased expression of MAP1LC3B protein modified form] (PMID 30025493)
- ATG7 protein affects the susceptibility to flavokawain B (PMID 30025493)
- [ATG7 protein affects the susceptibility to flavokawain B] which affects the cleavage of CASP3 protein (PMID 30025493)
- [ATG7 protein affects the susceptibility to flavokawain B] which affects the cleavage of PARP1 protein (PMID 30025493)
- [Chloroquine co-treated with flavokawain B] results in decreased expression of CDKN1A protein (PMID 30025493)
- 4-phenylbutyric acid inhibits the reaction [flavokawain B results in increased expression of DDIT3 protein] (PMID 30025493)
- DDIT3 protein affects the reaction [flavokawain B results in increased expression of MAP1LC3B protein modified form] (PMID 30025493)
- [Chloroquine co-treated with flavokawain B] results in decreased expression of GLB1 protein (PMID 30025493)
- 3-methyladenine inhibits the reaction [flavokawain B results in increased expression of MAP1LC3B protein modified form] (PMID 30025493)
- 4-phenylbutyric acid inhibits the reaction [flavokawain B results in increased expression of MAP1LC3B protein modified form] (PMID 30025493)
- [Chloroquine co-treated with flavokawain B] results in increased expression of MAP1LC3B protein modified form (PMID 30025493)
- Chloroquine promotes the reaction [flavokawain B results in increased expression of MAP1LC3B protein modified form] (PMID 30025493)
- [Chloroquine co-treated with flavokawain B] results in decreased expression of MKI67 protein (PMID 30025493)
- TRIB3 protein affects the reaction [flavokawain B results in decreased phosphorylation of MTOR protein] (PMID 30025493)
- [flavokawain B co-treated with 3-methyladenine] results in increased cleavage of PARP1 protein (PMID 30025493)
- TRIB3 protein affects the reaction [flavokawain B results in decreased phosphorylation of RPS6KB1 protein] (PMID 30025493)

Effects on cell and tissue processes:
- [3-methyladenine inhibits the reaction [flavokawain B results in increased cellular senescence]] which results in increased apoptotic process, in Neurons, Cell Line, Tumor (PMID 30025493)
- [ATG5 protein affects the reaction [flavokawain B results in increased cellular senescence]] which results in increased apoptotic process, in Neurons, Cell Line, Tumor (PMID 30025493)
- [ATG5 protein affects the susceptibility to flavokawain B] which results in increased apoptotic process, in Neurons, Cell Line, Tumor (PMID 30025493)
- [ATG7 protein affects the reaction [flavokawain B results in increased cellular senescence]] which results in increased apoptotic process, in Neurons, Cell Line, Tumor (PMID 30025493)
- [Chloroquine inhibits the reaction [flavokawain B results in increased cellular senescence]] which results in increased apoptotic process, in Neurons, Cell Line, Tumor (PMID 30025493)
- flavokawain B results in increased autophagosome assembly, in Neurons, Cell Line, Tumor (PMID 30025493)
- ATG5 protein affects the reaction [flavokawain B results in increased autophagy], in Neurons, Cell Line, Tumor (PMID 30025493)
- ATG7 protein affects the reaction [flavokawain B results in increased autophagy], in Neurons, Cell Line, Tumor (PMID 30025493)
- flavokawain B results in increased autophagy, in Neurons, Cell Line, Tumor (PMID 30025493)
- flavokawain B results in increased cell death, in Hepatic Stellate Cells, Cell Line, Transformed (PMID 26201061)
- ATG5 protein affects the reaction [flavokawain B results in decreased cell growth], in Neurons, Cell Line, Tumor (PMID 30025493)
- [Chloroquine co-treated with flavokawain B] results in decreased cell growth, in Neurons, Cell Line, Tumor (PMID 30025493)
- flavokawain B results in decreased cell growth, in Neurons, Cell Line, Tumor (PMID 30025493)
- 3-methyladenine promotes the reaction [flavokawain B results in decreased cell population proliferation], in Neurons, Cell Line, Tumor (PMID 30025493)
- ATG5 protein affects the reaction [flavokawain B results in decreased cell population proliferation], in Neurons, Cell Line, Tumor (PMID 30025493)
- ATG7 protein affects the reaction [flavokawain B results in decreased cell population proliferation], in Neurons, Cell Line, Tumor (PMID 30025493)
- Chloroquine promotes the reaction [flavokawain B results in decreased cell population proliferation], in Neurons, Cell Line, Tumor (PMID 30025493)
- flavokawain B results in decreased cell population proliferation, in Hepatic Stellate Cells, Cell Line, Transformed (PMID 26201061)
- flavokawain B results in decreased cell population proliferation, in Neurons, Cell Line, Tumor (PMID 30025493)
- 3-methyladenine promotes the reaction [flavokawain B results in decreased cellular metabolic process], in Neurons, Cell Line, Tumor (PMID 30025493)
- ATG5 protein affects the reaction [flavokawain B results in decreased cellular metabolic process], in Neurons, Cell Line, Tumor (PMID 30025493)
- ATG7 protein affects the reaction [flavokawain B results in decreased cellular metabolic process], in Neurons, Cell Line, Tumor (PMID 30025493)
- Chloroquine promotes the reaction [flavokawain B results in decreased cellular metabolic process], in Neurons, Cell Line, Tumor (PMID 30025493)
- flavokawain B results in decreased cellular metabolic process, in Neurons, Cell Line, Tumor (PMID 30025493)
- flavokawain B results in decreased cellular metabolic process, in Neurons, Tumor Cells, Cultured (PMID 30025493)
- 3-methyladenine inhibits the reaction [flavokawain B results in increased cellular senescence], in Neurons, Cell Line, Tumor (PMID 30025493)
- ATG5 protein affects the reaction [flavokawain B results in increased cellular senescence], in Neurons, Cell Line, Tumor (PMID 30025493)
- ATG7 protein affects the reaction [flavokawain B results in increased cellular senescence], in Neurons, Cell Line, Tumor (PMID 30025493)
- Chloroquine inhibits the reaction [flavokawain B results in increased cellular senescence], in Neurons, Cell Line, Tumor (PMID 30025493)
- flavokawain B results in increased cellular senescence, in Neurons, Cell Line, Tumor (PMID 30025493)
- [flavokawain B results in increased expression of GLB1 protein] which results in increased cellular senescence, in Neurons, Cell Line, Tumor (PMID 30025493)
- [flavokawain B results in increased negative regulation of mitotic cell cycle] which results in increased G2/M transition of mitotic cell cycle, in Neurons, Cell Line, Tumor (PMID 30025493)
- flavokawain B results in increased negative regulation of mitotic cell cycle, in Neurons, Cell Line, Tumor (PMID 30025493)
- flavokawain B results in increased release of cytochrome c from mitochondria, in Hepatic Stellate Cells, Cell Line, Transformed (PMID 26201061)
